Inhibition of 5α-reductase leading to Leydig cell tumors (in rat)
Adverse outcome pathway 120, AOP-Wiki. Short name: 5α-reductase- Leydig tumor

Abstract:
This putative adverse outcome pathway (AOP) outlines potential key events leading to a tumor outcome in standard carcinogenicity models. This information is based largely on modes of action described previously in cited literature sources and is intended as a resource template for AOP development and data organization. Presentation in this Wiki does not indicate EPA acceptance of a particular pathway for a given reference agent, only that the information has been proposed in some manner. In addition, this putative AOP relates to the model species indicated and does not directly address issues of human relevance.

Events in order:
1. Molecular initiating event: Inhibition, 5α-reductase [molecular level]
2. Key event: Decrease, circulating testosterone levels [tissue level]
3. Key event: Increased, Leutinizing hormone (LH) [tissue level]
4. Key event: Increase, Hyperplasia (Leydig cells) [cellular level]
5. Adverse outcome: Increase, Leydig cell tumors [cellular level]

Causal links:
- Inhibition, 5α-reductase -> Decrease, circulating testosterone levels (adjacent)
- Decrease, circulating testosterone levels -> Increased, Leutinizing hormone (LH) (adjacent)
- Increased, Leutinizing hormone (LH) -> Increase, Hyperplasia (Leydig cells) (adjacent)
- Increase, Hyperplasia (Leydig cells) -> Increase, Leydig cell tumors (adjacent)

Taxa (evidence): Rattus norvegicus, Mus musculus
Sex: Male

References:
Cook, J. C., Klinefelter, G. R., Hardisty, J. F., Sharpe, R. M., & Foster, P. M. (1999). Rodent Leydig cell tumorigenesis: a review of the physiology, pathology, mechanisms, and relevance to humans. Crit Rev Toxicol, 29(2), 169-261. doi: 10.1080/10408449991349203